Chondrogenesis
Organism: Homo sapiens
Source: UniProt keyword, keyword

Members (18):
1. BMP1, BMP2, BMP3, BMP4, BMP5, BMP6, BMP7, BMP8A, BMP8B, BMPR1B, CHRDL2, CNMD, GDF5, MGP, MUSTN1, NOG, TAPT1, WNT5A